Transcriptional regulation by the AP-2 (TFAP2) family of transcription factors

Organism: Homo sapiens
Source: Reactome R-HSA-8864260; GO: regulation of transcription by RNA polymerase II (GO:0006357)

Parent pathway: Generic Transcription Pathway
Contains the pathways:
- TFAP2 (AP-2) family regulates transcription of growth factors and their receptors
- TFAP2A acts as a transcriptional repressor during retinoic acid induced cell differentiation
- Negative regulation of activity of TFAP2 (AP-2) family transcription factors
- Activation of the TFAP2 (AP-2) family of transcription factors
- TFAP2 (AP-2) family regulates transcription of other transcription factors
- TFAP2 (AP-2) family regulates transcription of cell cycle factors

The AP-2 (TFAP2) family of transcription factors includes five proteins in mammals: TFAP2A (AP-2 alpha), TFAP2B (AP-2 beta), TFAP2C (AP-2 gamma), TFAP2D (AP-2 delta) and TFAP2E (AP-2 epsilon). The AP-2 family transcription factors are evolutionarily conserved in metazoans and are characterized by a helix-span-helix motif at the C-terminus, a central basic region, and the transactivation domain at the N-terminus. The helix-span-helix motif and the basic region enable dimerization and DNA binding (Eckert et al. 2005).
AP-2 dimers bind palindromic GC-rich DNA response elements that match the consensus sequence 5'-GCCNNNGGC-3' (Williams and Tjian 1991a, Williams and Tjian 1991b). Transcriptional co-factors from the CITED family interact with the helix-span-helix (HSH) domain of TFAP2 (AP-2) family of transcription factors and recruit transcription co-activators EP300 (p300) and CREBBP (CBP) to TFAP2-bound DNA elements. CITED2 shows the highest affinity for TFAP2 proteins, followed by CITED4, while CITED1 interacts with TFAP2s with a very low affinity. Mouse embryos defective for CITED2 exhibit neural crest defects, cardiac malformations and adrenal agenesis, which can at least in part be attributed to a defective Tfap2 transactivation (Bamforth et al. 2001, Braganca et al. 2002, Braganca et al. 2003). Transcriptional activity of AP-2 dimers in inhibited by binding of KCTD1 or KCTD15 to the AP-2 transactivation domain (Ding et al. 2009, Zarelli and Dawid 2013). Transcriptional activity of TFAP2A, TFAP2B and TFAP2C is negatively regulated by SUMOylation mediated by UBE2I (UBC9) (Eloranta and Hurst 2002, Berlato et al. 2011, Impens et al. 2014, Bogachek et al. 2014).
During embryonic development, AP-2 transcription factors stimulate proliferation and suppress terminal differentiation in a cell-type specific manner (Eckert et al. 2005).
TFAP2A and TFAP2C directly stimulate transcription of the estrogen receptor ESR1 gene (McPherson and Weigel 1999). TFAP2A expression correlates with ESR1 expression in breast cancer, and TFAP2C is frequently overexpressed in estrogen-positive breast cancer and endometrial cancer (deConinck et al. 1995, Turner et al. 1998). TFAP2A, TFAP2C, as well as TFAP2B can directly stimulate the expression of ERBB2, another important breast cancer gene (Bosher et al. 1996). Association of TFAP2A with the YY1 transcription factor significantly increases the ERBB2 transcription rate (Begon et al. 2005). In addition to ERBB2, the expression of another receptor tyrosine kinase, KIT, is also stimulated by TFAP2A and TFAP2B (Huang et al. 1998), while the expression of the VEGF receptor tyrosine kinase ligand VEGFA is repressed by TFAP2A (Ruiz et al. 2004, Li et al. 2012). TFAP2A stimulates transcription of the transforming growth factor alpha (TGFA) gene (Wang et al. 1997). TFAP2C regulates EGFR in luminal breast cancer (De Andrade et al. 2016).
TFAP2C plays a critical role in maintaining the luminal phenotype in human breast cancer and in influencing the luminal cell phenotype during normal mammary development (Cyr et al. 2015).
In placenta, TFAP2A and TFAP2C directly stimulate transcription of both subunits of the human chorionic gonadotropin, CGA and CGB (Johnson et al. 1997, LiCalsi et al. 2000).
TFAP2A and/or TFAP2C, in complex with CITED2, stimulate transcription of the PITX2 gene, involved in left-right patterning and heart development (Bamforth et al. 2004, Li et al. 2012).
TFAP2A and TFAP2C play opposing roles in transcriptional regulation of the CDKN1A (p21) gene locus. While TFAP2A stimulates transcription of the CDKN1A cyclin-dependent kinase inhibitor (Zeng et al. 1997, Williams et al. 2009, Scibetta et al. 2010), TFAP2C represses CDKN1A transcription (Williams et al. 2009, Scibetta et al. 2010, Wong et al. 2012). Transcription of the TFAP2A gene may be inhibited by CREB and E2F1 (Melnikova et al. 2010).
For review of the AP-2 family of transcription factors, please refer to Eckert et al. 2005.
Evidence (PubMed): 16420676, 9687504, 21375726, 25114211, 2010091, 21084835, 9182571, 24469049, 19115315, 10648798, 10497269, 12586840, 9850080, 14744778, 19798054, 11744733, 1998122, 23382213, 26832794, 11694877, 15870067, 24835590, 22371483, 8988173, 15475956, 20805990, 8895516, 22735262, 9162057, 7891714, 12072434

Steps in order:

(1) DEK binds TFAP2A homodimers
DEK forms a complex with TFAP2A homodimers (Campillos et al. 2003).
Equation: TFAP2A homodimer + DEK -> DEK:TFAP2A homodimer
Compartment: nucleoplasm
Where:
  TFAP2A homodimer = complex of 2 TFAP2A
  DEK:TFAP2A homodimer = complex of TFAP2A homodimer, DEK
Evidence (PubMed): 12595566
Follows, from another pathway: AP-2 (TFAP2) transcription factors form homo- and heterodimers (in Activation of the TFAP2 (AP-2) family of transcription factors)
Next: step 2

(2) TFAP2A in complex with DEK binds the APOE gene promoter
DEK is recruited to the APOE gene promoter via its interaction with the TFAP2A (AP-2 alpha) homodimer. In the presence of DEK, TFAP2A associates with the APOE promoter more tightly (Campillos et al. 2003). Binding of TFAP2A to the APOE gene promoter may be stimulated by PKA-mediated phosphorylation of TFAP2A (Garcia et al. 1999).
Equation: DEK:TFAP2A homodimer + APOE gene -> DEK:TFAP2A homodimer:APOE gene
Compartment: nucleoplasm
Where:
  DEK:TFAP2A homodimer:APOE gene = complex of DEK:TFAP2A homodimer, APOE gene
Evidence (PubMed): 12595566, 10037142
Next: step 3

(3) The APOE gene transcription is stimulated by the complex of TFAP2A homodimer and DEK
The complex of TFAP2A homodimer and DEK stimulates transcription of the APOE gene (Campillos et al. 2003).
Equation: APOE gene [nucleoplasm] -> apoE [extracellular region]
Activators (+): DEK:TFAP2A homodimer:APOE gene [nucleoplasm] (active unit: DEK:TFAP2A homodimer)
Evidence (PubMed): 12595566

Genes (sub-pathways included) (36): APOE, ATAD2, CDKN1A, CGA, CGB3, CITED1, CITED2, CITED4, CREBBP, DEK, EGFR, EP300, ERBB2, ESR1, HSPD1, KCTD1, KCTD15, KDM5B, KIT, MYBL2, MYC, NOP2, NPM1, PITX2, SUMO1, TFAP2A, TFAP2B, TFAP2C, TFAP2D, TFAP2E, TGFA, UBE2I, VEGFA, WWOX, YEATS4, YY1